Organism: Homo sapiens

Complexes listed under this subunit:
- [this subunit] x3 [PDB; PDB:2b2y, PDB:8umg]

Subunit: CHD1